microRNA: mmu-miR-129-1-3p
Species: Mus musculus
Database: miRTarBase
Content: experimentally tested microRNA to target interactions; genes are those of the organism named

Weak evidence from HITS-CLIP, PMID 21258322 (95):
- Rapgef4 (Rap guanine nucleotide exchange factor (GEF) 4)
- Zbtb8b (zinc finger and BTB domain containing 8b)
- Prss43 (serine protease 43)
- Gad2 (glutamic acid decarboxylase 2)
- Gla (galactosidase, alpha)
- Ogdh (oxoglutarate (alpha-ketoglutarate) dehydrogenase (lipoamide))
- Mettl2 (methyltransferase 2, methylcytidine)
- Cks1brt (CDC28 protein kinase 1b, retrogene)
- Mapre1 (microtubule-associated protein, RP/EB family, member 1)
- Adarb1 (adenosine deaminase, RNA-specific, B1)
- Mfsd11 (major facilitator superfamily domain containing 11)
- Elk1 (ETS transcription factor ELK1)
- Ybey (ybeY metallopeptidase)
- Magt1 (magnesium transporter 1)
- Slc17a8 (solute carrier family 17 (sodium-dependent inorganic phosphate cotransporter), member 8)
- Zfyve27 (zinc finger, FYVE domain containing 27)
- Diaph2 (diaphanous related formin 2)
- Tirap (toll-interleukin 1 receptor (TIR) domain-containing adaptor protein)
- Dnal1 (dynein, axonemal, light chain 1)
- Rp2 (retinitis pigmentosa 2 homolog)
- Tstd3 (thiosulfate sulfurtransferase (rhodanese)-like domain containing 3)
- Med16 (mediator complex subunit 16)
- Cdh1 (cadherin 1)
- Slc6a2 (solute carrier family 6 (neurotransmitter transporter, noradrenalin), member 2)
- Cd300a (CD300A molecule)
- Mrpl19 (mitochondrial ribosomal protein L19)
- Opa3 (optic atrophy 3)
- Timm17b (translocase of inner mitochondrial membrane 17b)
- Zfp553 (zinc finger protein 553)
- Lrrc14b (leucine rich repeat containing 14B)
- Cxcr2 (C-X-C motif chemokine receptor 2)
- Npy1r (neuropeptide Y receptor Y1)
- Taf1 (TATA-box binding protein associated factor 1)
- Slx1b (structure-specific endonuclease subunit SLX1B)
- Veph1 (ventricular zone expressed PH domain-containing 1)
- Zfp959 (zinc finger protein 959)
- Sgpp2 (sphingosine-1-phosphate phosphatase 2)
- Gga2 (golgi associated, gamma adaptin ear containing, ARF binding protein 2)
- Afg3l1 (AFG3-like AAA ATPase 1)
- Crtc3 (CREB regulated transcription coactivator 3)
- B4galnt2 (beta-1,4-N-acetyl-galactosaminyl transferase 2)
- 4930579G24Rik (RIKEN cDNA 4930579G24 gene)
- Pdk1 (pyruvate dehydrogenase kinase, isoenzyme 1)
- Smyd4 (SET and MYND domain containing 4)
- Prpf31 (pre-mRNA processing factor 31)
- Hsbp1l1 (heat shock factor binding protein 1-like 1)
- Hltf (helicase-like transcription factor)
- Krr1 (KRR1 small subunit processome component)
- Kif1c (kinesin family member 1C)
- Lrrc3 (leucine rich repeat containing 3)
- Snx30 (sorting nexin family member 30)
- Ifngr2 (interferon gamma receptor 2)
- Otud7b (OTU domain containing 7B)
- Zfp882 (zinc finger protein 882)
- Ecd (ecdysoneless cell cycle regulator)
- Gmip (Gem-interacting protein)
- Sfn (stratifin)
- Iws1 (IWS1, SUPT6 interacting protein)
- Chic1 (cysteine-rich hydrophobic domain 1)
- Haus2 (HAUS augmin-like complex, subunit 2)
- Clmn (calmin)
- Pogk (pogo transposable element with KRAB domain)
- Gemin8 (gem nuclear organelle associated protein 8)
- Il11 (interleukin 11)
- Sap18 (Sin3A-associated polypeptide 18)
- Ubxn8 (UBX domain protein 8)
- Wdfy1 (WD repeat and FYVE domain containing 1)
- Adam28 (a disintegrin and metallopeptidase domain 28)
- Nat8f3 (N-acetyltransferase 8 (GCN5-related) family member 3)
- Inip (INTS3 and NABP interacting protein)
- Zfp933 (zinc finger protein 933)
- Miso1 (mitochondrial inner membrane subdomain organizer 1)
- Nucleolin (nucleolin multifunctional protein)
- Polr1g (RNA polymerase I subunit G)
- Mpv17 (MpV17 mitochondrial inner membrane protein)
- Erich5 (glutamate rich 5)
- Pkd2 (polycystin 2, transient receptor potential cation channel)
- Abl2 (ABL proto-oncogene 2, non-receptor tyrosine kinase)
- Klhl24 (kelch-like 24)
- Eef2kmt (eukaryotic elongation factor 2 lysine methyltransferase)
- Ccdc78 (coiled-coil domain containing 78)
- Dph6 (diphthamine biosynthesis 6)
- Polr3f (polymerase (RNA) III (DNA directed) polypeptide F)
- Rsad1 (radical S-adenosyl methionine domain containing 1)
- Anapc16 (anaphase promoting complex subunit 16)
- Slc7a2 (solute carrier family 7 (cationic amino acid transporter, y+ system), member 2)
- Ube2c (ubiquitin-conjugating enzyme E2C)
- Bri3bp (Bri3 binding protein)
- Pdxdc1 (pyridoxal-dependent decarboxylase domain containing 1)
- Aida (axin interactor, dorsalization associated)
- Alox12 (arachidonate 12-lipoxygenase)
- Comt (catechol-O-methyltransferase)
- Cntn2 (contactin 2)
- Tmppe (transmembrane protein with metallophosphoesterase domain)
- Lima1 (LIM domain and actin binding 1)

Weak evidence from HITS-CLIP, PMID 23142080 (2):
Zfp148, Scn8a

Weak evidence from HITS-CLIP, PMID 25083871 (54):
Slc23a1 5730455P16Rik Ccdc167 Ndor1 Agtrap Xcr1 Mob4 Lmbrd1 Gpi1 Hyal1 Nwd1 Tecpr2 Dcp2 Mprip Sfxn2 Creb1 Asap3 Psmb11 Gprc5c Bambi Abcd4 Zdhhc20 Tmed5 Nav2 Rhobtb1
Ndufaf7 Rmi2 Btaf1 Mau2 Psmd9 Glt28d2 Ca5b Tmod1 Csf3r Casp8 Epg5 Lypla1 Spc24 Rft1 Fbxo22 Zfp568 Ptpn7 Stxbp4 Cpox Glrx2 Uvssa Cxcl11 Tfcp2l1 Tprkb Tet1
Mob3c F10 Kif11 Pus7
